Type: synthetic organic

Targets:
AXL receptor tyrosine kinase [AXL] (inhibitor, inhibition; pIC50 8.8; human)
AXL receptor tyrosine kinase [AXL] (inhibitor, inhibition; pKd 9.6; human)
fms related receptor tyrosine kinase 3 [FLT3] (inhibitor, inhibition; pKd 8.6; human)
KIT proto-oncogene, receptor tyrosine kinase [KIT] (inhibitor, inhibition; pKd 8.6; human)
tyrosine kinase with immunoglobulin like and EGF like domains 1 [TIE1] (inhibitor, inhibition; pKd 9.1; human)

Ligand: compound 6li [Chan et al., 2022]